MNXR114200: reaction in the MetaNetX namespace

Reaction: L-threonine (MNXM142) + Tabtoxin biosynthesis intermediate 4 (MNXM148120) = Tabtoxin biosynthesis intermediate 5; (MNXM148121)
Not balanced or not checked.
Compounds:
- L-threonine (MNXM142; chebi:57926), C4H9NO3, charge 0, SMILES C[C@@H](O)[C@H]([NH3+])C(=O)[O-]
- Tabtoxin biosynthesis intermediate 4 (MNXM148120; keggC:C20914), C7H14N2O4, charge 0, SMILES NCC(CC[C@H](N)C(=O)O)C(=O)O
- Tabtoxin biosynthesis intermediate 5; (MNXM148121; chebi:144402), C11H21N3O6, charge 0, SMILES C[C@@H](O)[C@H](NC(=O)[C@@H](N)CCC(CN)C(=O)O)C(=O)O

The same reaction in each source database:
- KEGG R10888: C20914 + L-Threonine <=> C20915
